ModelSEED model template for microbial. Each reaction is followed by the functional roles that bring it into a model.

L-Serine + H+ + Palmitoyl-CoA <=> CoA + CO2 + 3-Dehydrosphinganine (rxn00948; conditional)
NADP + Sphinganine <=> NADPH + H+ + 3-Dehydrosphinganine (rxn02134; conditional)
  requires: 3-dehydrosphinganine reductase (EC 1.1.1.102)
ATP + Ceramide <=> ADP + H+ + Ceramide phosphate (rxn01087; conditional)
  requires: ceramide kinase (EC 2.7.1.138)
H2O + Ceramide phosphate <=> Phosphate + Ceramide (rxn04378; conditional)
UDP-glucose + Ceramide <=> UDP + H+ + Glucocerebroside (rxn01088; conditional)
  requires: ceramide glucosyltransferase (EC 2.4.1.80)
H2O + Glucocerebroside <=> D-Glucose + Ceramide (rxn01089; conditional)
UDP-galactose + Ceramide <=> UDP + H+ + Cerebroside (rxn01090; conditional)
H2O + Cerebroside <=> Galactose + Ceramide (rxn01091; conditional)
  requires: galactosylceramidase (EC 3.2.1.46)
Ceramide + CDPethanolamine <=> CMP + H+ + Ceramide phosphoethanolamine (rxn01092; conditional)
Ceramide + CDPcholine <=> CMP + H+ + Sphingomyelin (rxn01381; conditional)
H2O + Sphingomyelin <=> H+ + Ceramide + Phosphocholine (rxn01844; conditional)
Ceramide + CMPciliatine <=> CMP + H+ + Ceramide ciliatine (rxn03369; conditional)
ATP + Sphingoid <=> ADP + H+ + Sphingosine 1-phosphate (rxn01411; conditional)
H2O + Sphingosine 1-phosphate <=> Phosphate + Sphingoid (rxn04377; conditional)
UDP-galactose + Sphingoid <=> UDP + H+ + Psychosine (rxn01413; conditional)
  requires: sphingosine beta-galactosyltransferase (EC 2.4.1.23)
CDPcholine + Sphingoid <=> CMP + H+ + Sphingosyl-phosphocholine (rxn01414; conditional)
Sphingosyl-phosphocholine + Acyl-CoA <=> CoA + H+ + Sphingomyelin (rxn06178; conditional)
H2O + Sphingomyelin <=> H+ + Choline + Ceramide phosphate (rxn01845; conditional)
Sphinganine 1-phosphate <=> Phosphoethanolamine + Hexadecanal (rxn01783; conditional)
Phosphoethanolamine + Hexadecenal <=> Sphingosine 1-phosphate (rxn03458; conditional)
ATP + Sphinganine <=> ADP + H+ + Sphinganine 1-phosphate (rxn02133; conditional)
H2O + Sphinganine 1-phosphate <=> Phosphate + Sphinganine (rxn04376; conditional)
NADPH + O2 + H+ + Sphinganine <=> H2O + NADP + Phytosphingosine (rxn04381; conditional)
UDP-galactose + Glucocerebroside <=> UDP + H+ + LacCer (rxn02408; conditional)
H2O + LacCer <=> beta D-Galactose + Glucocerebroside (rxn02409; conditional)
  requires: beta-galactosidase (EC 3.2.1.23)
H2O + Glucocerebroside => Ceramide + beta-D-Glucose (rxn15217; gapfilling)
Ceramide + Lecithin <=> Sphingomyelin + 1,2-Diacyl-sn-glycerol (rxn14381; conditional)
H2O + Cerebroside <=> Ceramide + beta D-Galactose (rxn02582; gapfilling)
H2O + H+ + Ceramide => Sphingoid + Fatty acid (rxn15216; conditional)
Sphingoid + Acyl-CoA <=> CoA + H+ + Ceramide (rxn06012; conditional)
UDP-galactose + Cerebroside <=> UDP + H+ + Digalactosylceramide (rxn02820; conditional)
3-phosphoadenylylsulfate + Digalactosylceramide <=> Adenosine 3-5-bisphosphate + H+ + Digalactosylceramidesulfate (rxn06854; conditional)
Neu5Ac + Cerebroside <=> H2O + GM4 (rxn02821; conditional)
H2O + H+ + Dihydroceramide <=> Carboxylic acid + Sphinganine (rxn04375; conditional)
Sphinganine + Acyl-CoA <=> CoA + H+ + Dihydroceramide (rxn07108; conditional)
NADPH + O2 + H+ + Dihydroceramide <=> H2O + NADP + Ceramide II (rxn04382; conditional)
H2O + H+ + Ceramide II <=> Carboxylic acid + Phytosphingosine (rxn04383; conditional)
3-phosphoadenylylsulfate + Cerebroside <=> Adenosine 3-5-bisphosphate + H+ + Sulfatide (rxn06558; conditional)
H2O + Sulfatide <=> Sulfate + H+ + Cerebroside (rxn06798; conditional)
H2O + Cerebroside => Ceramide + alpha-D-Galactose (rxn15414; gapfilling)
H2O + LacCer <=> Galactose + Glucocerebroside (rxn11567; conditional)
  requires: beta-galactosidase (EC 3.2.1.23)
H2O + Glucocerebroside => Ceramide + alpha-D-Glucose (rxn15218; gapfilling)
H2O + Digalactosylceramide <=> Galactose + Cerebroside (rxn11587; conditional)
H2O + GM4 => Cerebroside + N-Acetyl-alpha-neuraminate (rxn15442; conditional)
H2O + LacCer => alpha-D-Galactose + Glucocerebroside (rxn15402; conditional)
  requires: beta-galactosidase (EC 3.2.1.23)
H2O + GM4 => Cerebroside + N-Acetyl-beta-neuraminate (rxn15443; conditional)
H2O + Digalactosylceramide => beta D-Galactose + Cerebroside (rxn15444; gapfilling)
H2O + Digalactosylceramide => alpha-D-Galactose + Cerebroside (rxn15445; gapfilling)

Name of this pathway: Sphingolipid metabolism